Curated chemical-gene interactions, Comparative Toxicogenomics Database
Organism: Oryctolagus cuniculus

The compound results in decreased expression of mRNA:
- NEFH, NEFL, NEFM (PMID 2496932)

Compound: Aluminum (MeSH D000535)
